Pathway figure: Bilirubin protects transplanted islets by inhibiting ferroptosis through multiple mechanisms, including ROS scavenging ability, iron-chelating property, and upregulation of Nrf2/HO-1 signaling pathway
Paper: Bilirubin Protects Transplanted Islets by Targeting Ferroptosis. Qing Yao, et al. Front Pharmacol. 2020;11:907. PMC7308534, F7
